PITPNB: innate immunity interactions
Curated in InnateDB. Organism: Homo sapiens.

PITPNB interacts with ELAVL1 (physical association; PITPNB rna). anti bait coimmunoprecipitation, epithelial cell, cervical cancer cell line, PMID 19322201